voltage-gated potassium channel
KEGG ortholog K10716
Symbol: kch, trkA, mthK, pch

[Functional classification]
* KEGG Orthology (KO) > Brite Hierarchies > Protein families: signaling and cellular processes > Transporters
* Transporters > Other transporters > Pores ion channels

[Genes in model organisms]
* Escherichia coli K-12 MG1655: kch
* Bacillus subtilis subsp. subtilis 168: yugO
* Mycobacterium tuberculosis H37Rv: Rv3200c
* Pseudomonas aeruginosa PAO1: PA1496
* Synechocystis sp. PCC 6803: sll0536, sll0993

[Cross-references]
* COG: COG1226
* TC: 1.A.1.1 1.A.1.6 1.A.1.13 1.A.1.17 1.A.1.24 1.A.1.25 1.A.1.26

[References]
* Kuo MM et al. Gain-of-function mutations indicate that Escherichia coli Kch forms a functional K+ conduit in vivo. EMBO J 22:4049-58 (2003) doi:10.1093/emboj/cdg409
* Derebe MG et al. Structural studies of ion permeation and Ca2+ blockage of a bacterial channel mimicking the cyclic nucleotide-gated channel pore. Proc Natl Acad Sci U S A 108:592-7 (2011) doi:10.1073/pnas.1013643108
* Parfenova LV et al. Molecular architecture and divalent cation activation of TvoK, a prokaryotic potassium channel. J Biol Chem 282:24302-9 (2007) doi:10.1074/jbc.M703650200
* Ellekvist P et al. Critical role of a K+ channel in Plasmodium berghei transmission revealed by targeted gene disruption. Proc Natl Acad Sci U S A 105:6398-402 (2008) doi:10.1073/pnas.0802384105
* Waller KL et al. Characterization of two putative potassium channels in Plasmodium falciparum. Malar J 7:19 (2008) doi:10.1186/1475-2875-7-19
